Organism: Bos taurus
Type: enzyme
EC: 2.7.11.18
General function: Involved in ATP binding
Specific function: Implicated in the level of global muscle contraction and cardiac function. Phosphorylates a specific serine in the N-terminus of a myosin light chain (By similarity).

## Associated metabolites
ADP

Protein: Myosin light chain kinase 2, skeletal/cardiac muscle (gene MYLK2, UniProt A4IFM7, BMDBP01210)